Left side:
- dCTP [dCTP(4−)]: CHEBI:61481; formula C9H12N3O13P3, charge -4; SMILES Nc1ccn([C@H]2C[C@H](O)[C@@H](COP(=O)([O-])OP(=O)([O-])OP(=O)([O-])[O-])O2)c(=O)n1
- dTMP [dTMP(2−)]: CHEBI:63528; formula C10H13N2O8P, charge -2; SMILES Cc1cn([C@H]2C[C@H](O)[C@@H](COP(=O)([O-])[O-])O2)c(=O)[nH]c1=O
Right side:
- dCDP [dCDP(3−)]: CHEBI:58593; formula C9H12N3O10P2, charge -3; SMILES Nc1ccn([C@H]2C[C@H](O)[C@@H](COP(=O)([O-])OP(=O)([O-])[O-])O2)c(=O)n1
- dTDP [dTDP(3−)]: CHEBI:58369; formula C10H13N2O11P2, charge -3; SMILES Cc1cn([C@H]2C[C@H](O)[C@@H](COP(=O)([O-])OP(=O)([O-])[O-])O2)c(=O)[nH]c1=O
Reaction SMILES (left to right): NC1=NC(=O)N([C@H]2C[C@H](O)[C@@H](COP(=O)([O-])OP(=O)([O-])OP(=O)([O-])[O-])O2)C=C1.CC1=CN([C@H]2C[C@H](O)[C@@H](COP(=O)([O-])[O-])O2)C(=O)NC1=O>>[H][C@]1(COP(=O)([O-])OP(=O)([O-])[O-])O[C@@]([H])(N2C=CC(N)=NC2=O)C[C@@H]1O.CC1=CN([C@H]2C[C@H](O)[C@@H](COP(=O)([O-])OP(=O)([O-])[O-])O2)C(=O)NC1=O
Status: approved, chemically balanced.

Literature: PMID:38518117

These participants make up RHEA:82691: dCTP + dTMP = dCDP + dTDP
